An enzyme

Reaction
Endopeptidase with a preference for cleavage when the P1 position is occupied by Glu! and the P1' position is occupied by Gly!

The enzyme described above: calicivirin
EC 3.4.22.66
Class: Hydrolases > Acting on peptide bonds (peptidases) > Cysteine endopeptidases
Also called: Camberwell virus processing peptidase; Chiba virus processing peptidase; Norwalk virus processing peptidase; Southampton virus processing peptidase; Southampton virus; norovirus virus processing peptidase; calicivirus trypsin-like cysteine protease; calicivirus TCP; calicivirus 3C-like protease; calicivirus endopeptidase; rabbit hemorrhagic disease virus 3C endopeptidase

Comment
Viruses that are members of the Norovirus genus (Caliciviridae family) are a major cause of epidemic acute viral gastroenteritis [4]. The nonstructural proteins of these viruses are produced by proteolytic cleavage of a large precursor polyprotein, performed by a protease that is incorporated into the polyprotein [6]. Cleavage sites are apparently defined by features based on both sequence and structure since several sites in the polyprotein fulfilling the identified sequence requirements are not cleaved [1]. The presence of acidic (Asp), basic (Arg), aromatic (Tyr) or aliphatic (Leu) amino acids at the P1' position results in only minor differences in cleavage efficiency, suggesting that steric or conformational constraints may play a role in determining specificity [1]. Changes to the amino acid at the P2 position do not alter cleavage efficiency [1,2]. Belongs in peptidase family C37.

Orthologs
Norovirus 3C-like protease (NS6, K25325)

History
EC 3.4.22.66 created 2007

References
Meyers G et al. Calicivirus endopeptidases. In: Barrett AJ, Rawlings ND, Woessner JF (eds). Handbook of Proteolytic Enzymes. 2nd ed. London: Elsevier; 2004. p. 1380-1382.
Wirblich C et al. 3C-like protease of rabbit hemorrhagic disease virus: identification of cleavage sites in the ORF1 polyprotein and analysis of cleavage specificity. J Virol 69:7159-68 (1995) PMID:7474137
Martin Alonso JM et al. Processing of rabbit hemorrhagic disease virus polyprotein. J Virol 70:1261-5 (1996) PMID:8551592
Liu B et al. Polyprotein processing in Southampton virus: identification of 3C-like protease cleavage sites by in vitro mutagenesis. J Virol 70:2605-10 (1996) PMID:8642693
Liu BL et al. Identification of further proteolytic cleavage sites in the Southampton calicivirus polyprotein by expression of the viral protease in E. coli. J Gen Virol 80 ( Pt 2):291-6 (1999) PMID:10073687
